Plant Oils
Caenorhabditis elegans, Comparative Toxicogenomics Database, MeSH D010938

Interactions in context:
- SKN-1 results in increased susceptibility to Plant Oils (PMID 28915354)
